RHEA:31411: 2-polyprenyl-6-hydroxyphenol methylase

Enzyme classification: EC 2.1.1.222, 2-polyprenyl-6-hydroxyphenol methylase
Equation: a 3-(all-trans-polyprenyl)benzene-1,2-diol + S-adenosyl-L-methionine = a 2-methoxy-6-(all-trans-polyprenyl)phenol + S-adenosyl-L-homocysteine + H(+)
Left side:
- a 3-(all-trans-polyprenyl)benzene-1,2-diol: POLYMER:9550; formula C6H6O2(C5H8)n, charge (0)(0)n; polymer of CHEBI:62729
- S-adenosyl-L-methionine [S-adenosyl-L-methionine zwitterion]: CHEBI:59789; formula C15H23N6O5S, charge 1; SMILES C[S+](CC[C@H]([NH3+])C(=O)[O-])C[C@H]1O[C@@H](n2cnc3c(N)ncnc32)[C@H](O)[C@@H]1O
Right side:
- a 2-methoxy-6-(all-trans-polyprenyl)phenol: POLYMER:9551; formula C7H8O2(C5H8)n, charge (0)(0)n; polymer of CHEBI:62731
- S-adenosyl-L-homocysteine [S-adenosyl-L-homocysteine zwitterion]: CHEBI:57856; formula C14H20N6O5S, charge 0; SMILES Nc1ncnc2c1ncn2[C@@H]1O[C@H](CSCC[C@H]([NH3+])C(=O)[O-])[C@@H](O)[C@H]1O
- H(+) [hydron]: CHEBI:15378; formula H, charge 1; SMILES [H+]
Status: approved, chemically balanced.
Gene Ontology function: GO:0102208 2-polyprenyl-6-hydroxyphenol methylase activity
Cross-references: KEGG R08769; MetaCyc RXN-12160
Specific form of: a catechol + S-adenosyl-L-methionine = a guaiacol + S-adenosyl-L-homocysteine + H(+) (RHEA:17877)
General form of 5 reaction(s):
- 3-(all-trans-octaprenyl)benzene-1,2-diol + S-adenosyl-L-methionine = 2-methoxy-6-(all-trans-octaprenyl)phenol + S-adenosyl-L-homocysteine + H(+) (RHEA:27770)
- 3-(all-trans-heptaprenyl)benzene-1,2-diol + S-adenosyl-L-methionine = 2-methoxy-6-(all-trans-heptaprenyl)phenol + S-adenosyl-L-homocysteine + H(+) (RHEA:44592)
- 3-(all-trans-nonaprenyl)benzene-1,2-diol + S-adenosyl-L-methionine = 2-methoxy-6-(all-trans-nonaprenyl)phenol + S-adenosyl-L-homocysteine + H(+) (RHEA:44608)
- 3-(all-trans-decaprenyl)benzene-1,2-diol + S-adenosyl-L-methionine = 2-methoxy-6-(all-trans-decaprenyl)phenol + S-adenosyl-L-homocysteine + H(+) (RHEA:44612)
- 3-(all-trans-hexaprenyl)benzene-1,2-diol + S-adenosyl-L-methionine = 2-methoxy-6-(all-trans-hexaprenyl)phenol + S-adenosyl-L-homocysteine + H(+) (RHEA:50224)

Enzymes curated in Swiss-Prot (244 proteins, 244 organisms):
- Escherichia coli (strain K12): ubiG, Ubiquinone biosynthesis O-methyltransferase (P17993; experimental; PMID:10419476)
- Acinetobacter baumannii (strain AB0057): ubiG, Ubiquinone biosynthesis O-methyltransferase (B7IBN2; by sequence model)
- Acinetobacter baumannii (strain AB307-0294): ubiG, Ubiquinone biosynthesis O-methyltransferase (B7H2Y9; by sequence model)
- Acinetobacter baumannii (strain ACICU): ubiG, Ubiquinone biosynthesis O-methyltransferase (B2I023; by sequence model)
- Acinetobacter baumannii (strain AYE): ubiG, Ubiquinone biosynthesis O-methyltransferase (B0V5X4; by sequence model)
- Acinetobacter baumannii (strain SDF): ubiG, Ubiquinone biosynthesis O-methyltransferase (B0VMN8; by sequence model)
- Acinetobacter baylyi (strain ATCC 33305 / BD413 / ADP1): ubiG, Ubiquinone biosynthesis O-methyltransferase (Q6FFY1; by sequence model)
- Actinobacillus pleuropneumoniae serotype 5b (strain L20): ubiG, Ubiquinone biosynthesis O-methyltransferase (A3MZ07; by sequence model)
- Actinobacillus pleuropneumoniae serotype 7 (strain AP76): ubiG, Ubiquinone biosynthesis O-methyltransferase (B3H0C8; by sequence model)
- Aeromonas salmonicida (strain A449): ubiG, Ubiquinone biosynthesis O-methyltransferase (A4SM99; by sequence model)
- Agrobacterium fabrum (strain C58 / ATCC 33970) (Agrobacterium tumefaciens (strain C58)): ubiG, Ubiquinone biosynthesis O-methyltransferase (Q8UA66; by sequence model)
- Albidiferax ferrireducens (strain ATCC BAA-621 / DSM 15236 / T118) (Rhodoferax ferrireducens): ubiG, Ubiquinone biosynthesis O-methyltransferase (Q21UL3; by sequence model)
- Aliivibrio fischeri (strain ATCC 700601 / ES114) (Vibrio fischeri): ubiG, Ubiquinone biosynthesis O-methyltransferase (Q5E5J8; by sequence model)
- Aliivibrio fischeri (strain MJ11) (Vibrio fischeri): ubiG, Ubiquinone biosynthesis O-methyltransferase (B5FDT8; by sequence model)
- Alkalilimnicola ehrlichii (strain ATCC BAA-1101 / DSM 17681 / MLHE-1): ubiG, Ubiquinone biosynthesis O-methyltransferase (Q0AA73; by sequence model)
- Aromatoleum aromaticum (strain DSM 19018 / LMG 30748 / EbN1) (Azoarcus sp. (strain EbN1)): ubiG, Ubiquinone biosynthesis O-methyltransferase (Q5P7U3; by sequence model)
- Azoarcus olearius: ubiG, Ubiquinone biosynthesis O-methyltransferase (A1K8Q1; by sequence model)
- Azorhizobium caulinodans (strain ATCC 43989 / DSM 5975 / JCM 20966 / LMG 6465 / NBRC 14845 / NCIMB 13405 / ORS 571): ubiG, Ubiquinone biosynthesis O-methyltransferase (A8HVC4; by sequence model)
- Azotobacter vinelandii (strain DJ / ATCC BAA-1303): ubiG, Ubiquinone biosynthesis O-methyltransferase (C1DRQ3; by sequence model)
- Bartonella bacilliformis (strain ATCC 35685 / KC583 / Herrer 020/F12,63): ubiG, Ubiquinone biosynthesis O-methyltransferase (A1URT5; by sequence model)
- Bartonella henselae (strain ATCC 49882 / DSM 28221 / CCUG 30454 / Houston 1) (Rochalimaea henselae): ubiG, Ubiquinone biosynthesis O-methyltransferase (Q6G5K3; by sequence model)
- Bartonella quintana (strain Toulouse) (Rochalimaea quintana): ubiG, Ubiquinone biosynthesis O-methyltransferase (Q6G0I1; by sequence model)
- Bartonella tribocorum (strain DSM 28219 / CCUG 45778 / CIP 105476 / IBS 506): ubiG, Ubiquinone biosynthesis O-methyltransferase (A9IQF4; by sequence model)
- Bordetella avium (strain 197N): ubiG, Ubiquinone biosynthesis O-methyltransferase (Q2L2T5; by sequence model)
- Bordetella bronchiseptica (strain ATCC BAA-588 / NCTC 13252 / RB50) (Alcaligenes bronchisepticus): ubiG, Ubiquinone biosynthesis O-methyltransferase (Q7WGT9; by sequence model)
- Bordetella parapertussis (strain 12822 / ATCC BAA-587 / NCTC 13253): ubiG, Ubiquinone biosynthesis O-methyltransferase (Q7W5Z6; by sequence model)
- Bordetella pertussis (strain Tohama I / ATCC BAA-589 / NCTC 13251): ubiG, Ubiquinone biosynthesis O-methyltransferase (Q7VZG7; by sequence model)
- Bradyrhizobium diazoefficiens (strain JCM 10833 / BCRC 13528 / IAM 13628 / NBRC 14792 / USDA 110): ubiG, Ubiquinone biosynthesis O-methyltransferase (Q89XU2; by sequence model)
- Bradyrhizobium sp. (strain ORS 278): ubiG, Ubiquinone biosynthesis O-methyltransferase (A4YKT6; by sequence model)
- Brucella abortus (strain 2308): ubiG, Ubiquinone biosynthesis O-methyltransferase (Q2YLN5; by sequence model)
- Brucella abortus (strain S19): ubiG, Ubiquinone biosynthesis O-methyltransferase (B2S828; by sequence model)
- Brucella anthropi (strain ATCC 49188 / DSM 6882 / CCUG 24695 / JCM 21032 / LMG 3331 / NBRC 15819 / NCTC 12168 / Alc 37) (Ochrobactrum anthropi): ubiG, Ubiquinone biosynthesis O-methyltransferase (A6WXQ0; by sequence model)
- Brucella canis (strain ATCC 23365 / NCTC 10854 / RM-666): ubiG, Ubiquinone biosynthesis O-methyltransferase (A9M8K8; by sequence model)
- Brucella melitensis biotype 1 (strain ATCC 23456 / CCUG 17765 / NCTC 10094 / 16M): ubiG, Ubiquinone biosynthesis O-methyltransferase (Q8YJ98; by sequence model)
- Brucella melitensis biotype 2 (strain ATCC 23457): ubiG, Ubiquinone biosynthesis O-methyltransferase (C0RFB8; by sequence model)
- Brucella ovis (strain ATCC 25840 / 63/290 / NCTC 10512): ubiG, Ubiquinone biosynthesis O-methyltransferase (A5VSK3; by sequence model)
- Brucella suis (strain ATCC 23445 / NCTC 10510): ubiG, Ubiquinone biosynthesis O-methyltransferase (B0CIC6; by sequence model)
- Brucella suis biovar 1 (strain 1330): ubiG, Ubiquinone biosynthesis O-methyltransferase (Q8FYK0; by sequence model)
- Burkholderia ambifaria (strain ATCC BAA-244 / DSM 16087 / CCUG 44356 / LMG 19182 / AMMD) (Burkholderia cepacia (strain AMMD)): ubiG, Ubiquinone biosynthesis O-methyltransferase (Q0BHA0; by sequence model)
- Burkholderia ambifaria (strain MC40-6): ubiG, Ubiquinone biosynthesis O-methyltransferase (B1YV26; by sequence model)
- Burkholderia cenocepacia (strain ATCC BAA-245 / DSM 16553 / LMG 16656 / NCTC 13227 / J2315 / CF5610) (Burkholderia cepacia (strain J2315)): ubiG, Ubiquinone biosynthesis O-methyltransferase (B4EB49; by sequence model)
- Burkholderia cenocepacia (strain HI2424): ubiG, Ubiquinone biosynthesis O-methyltransferase (A0K5L4; by sequence model)
- Burkholderia lata (strain ATCC 17760 / DSM 23089 / LMG 22485 / NCIMB 9086 / R18194 / 383): ubiG, Ubiquinone biosynthesis O-methyltransferase (Q39IG8; by sequence model)
- Burkholderia mallei (strain ATCC 23344): ubiG, Ubiquinone biosynthesis O-methyltransferase (Q62M18; by sequence model)
- Burkholderia multivorans (strain ATCC 17616 / 249): ubiG, Ubiquinone biosynthesis O-methyltransferase (A9ADW3; by sequence model)
- Burkholderia orbicola (strain AU 1054): ubiG, Ubiquinone biosynthesis O-methyltransferase (Q1BY35; by sequence model)
- Burkholderia orbicola (strain MC0-3): ubiG, Ubiquinone biosynthesis O-methyltransferase (B1JXR2; by sequence model)
- Burkholderia pseudomallei (strain 1710b): ubiG, Ubiquinone biosynthesis O-methyltransferase (Q3JPX1; by sequence model)
- Burkholderia pseudomallei (strain K96243): ubiG, Ubiquinone biosynthesis O-methyltransferase (Q63RZ8; by sequence model)
- Burkholderia thailandensis (strain ATCC 700388 / DSM 13276 / CCUG 48851 / CIP 106301 / E264): ubiG, Ubiquinone biosynthesis O-methyltransferase (Q2SY32; by sequence model)
- Burkholderia vietnamiensis (strain G4 / LMG 22486) (Burkholderia cepacia (strain R1808)): ubiG, Ubiquinone biosynthesis O-methyltransferase (A4JCG7; by sequence model)
- Caulobacter sp. (strain K31): ubiG, Ubiquinone biosynthesis O-methyltransferase (B0SW81; by sequence model)
- Caulobacter vibrioides (strain ATCC 19089 / CIP 103742 / CB 15) (Caulobacter crescentus): ubiG, Ubiquinone biosynthesis O-methyltransferase (Q9A9X1; by sequence model)
- Caulobacter vibrioides (strain NA1000 / CB15N) (Caulobacter crescentus): ubiG, Ubiquinone biosynthesis O-methyltransferase (B8H209; by sequence model)
- Cereibacter sphaeroides (strain ATCC 17023 / DSM 158 / JCM 6121 / CCUG 31486 / LMG 2827 / NBRC 12203 / NCIMB 8253 / ATH 2.4.1.) (Rhodobacter sphaeroides): ubiG, Ubiquinone biosynthesis O-methyltransferase (Q3IYM5; by sequence model)
- Cereibacter sphaeroides (strain ATCC 17025 / ATH 2.4.3) (Rhodobacter sphaeroides): ubiG, Ubiquinone biosynthesis O-methyltransferase (A4WW91; by sequence model)
- Cereibacter sphaeroides (strain ATCC 17029 / ATH 2.4.9) (Rhodobacter sphaeroides): ubiG, Ubiquinone biosynthesis O-methyltransferase (A3PNM3; by sequence model)
- Cereibacter sphaeroides (strain KD131 / KCTC 12085) (Rhodobacter sphaeroides): ubiG, Ubiquinone biosynthesis O-methyltransferase (B9KPP7; by sequence model)
- Chelativorans sp. (strain BNC1): ubiG, Ubiquinone biosynthesis O-methyltransferase (Q11E01; by sequence model)
- Chromobacterium violaceum (strain ATCC 12472 / DSM 30191 / JCM 1249 / CCUG 213 / NBRC 12614 / NCIMB 9131 / NCTC 9757 / MK): ubiG, Ubiquinone biosynthesis O-methyltransferase (Q7NZ91; by sequence model)
- Citrobacter koseri (strain ATCC BAA-895 / CDC 4225-83 / SGSC4696): ubiG, Ubiquinone biosynthesis O-methyltransferase (A8ADY5; by sequence model)
- Colwellia psychrerythraea (strain 34H / ATCC BAA-681) (Vibrio psychroerythus): ubiG, Ubiquinone biosynthesis O-methyltransferase (Q482G8; by sequence model)
- Coxiella burnetii (strain CbuG_Q212) (Coxiella burnetii (strain Q212)): ubiG, Ubiquinone biosynthesis O-methyltransferase (B6J1W2; by sequence model)
- Coxiella burnetii (strain CbuK_Q154) (Coxiella burnetii (strain Q154)): ubiG, Ubiquinone biosynthesis O-methyltransferase (B6J5Y2; by sequence model)
- Coxiella burnetii (strain Dugway 5J108-111): ubiG, Ubiquinone biosynthesis O-methyltransferase (A9KGL7; by sequence model)
- Coxiella burnetii (strain RSA 331 / Henzerling II): ubiG, Ubiquinone biosynthesis O-methyltransferase (A9NBI0; by sequence model)
- Coxiella burnetii (strain RSA 493 / Nine Mile phase I): ubiG, Ubiquinone biosynthesis O-methyltransferase (Q820B5; by sequence model)
- Cronobacter sakazakii (strain ATCC BAA-894) (Enterobacter sakazakii): ubiG, Ubiquinone biosynthesis O-methyltransferase (A7MPA9; by sequence model)
- Cupriavidus pinatubonensis (strain JMP 134 / LMG 1197) (Cupriavidus necator (strain JMP 134)): ubiG, Ubiquinone biosynthesis O-methyltransferase (Q46Y42; by sequence model)
- Dechloromonas aromatica (strain RCB): ubiG, Ubiquinone biosynthesis O-methyltransferase (Q47GP8; by sequence model)
- Dinoroseobacter shibae (strain DSM 16493 / NCIMB 14021 / DFL 12): ubiG, Ubiquinone biosynthesis O-methyltransferase (A8LQ43; by sequence model)
- Enterobacter sp. (strain 638): ubiG, Ubiquinone biosynthesis O-methyltransferase (A4WCN5; by sequence model)
- Erwinia tasmaniensis (strain DSM 17950 / CFBP 7177 / CIP 109463 / NCPPB 4357 / Et1/99): ubiG, Ubiquinone biosynthesis O-methyltransferase (B2VIL6; by sequence model)
- Escherichia coli (strain 55989 / EAEC): ubiG, Ubiquinone biosynthesis O-methyltransferase (B7LAP9; by sequence model)
- Escherichia coli (strain ATCC 8739 / DSM 1576 / NBRC 3972 / NCIMB 8545 / WDCM 00012 / Crooks): ubiG, Ubiquinone biosynthesis O-methyltransferase (B1IXV6; by sequence model)
- Escherichia coli (strain K12 / DH10B): ubiG, Ubiquinone biosynthesis O-methyltransferase (B1X8C6; by sequence model)
- Escherichia coli (strain K12 / MC4100 / BW2952): ubiG, Ubiquinone biosynthesis O-methyltransferase (C4ZU73; by sequence model)
- Escherichia coli (strain SE11): ubiG, Ubiquinone biosynthesis O-methyltransferase (B6I7I7; by sequence model)
- Escherichia coli (strain SMS-3-5 / SECEC): ubiG, Ubiquinone biosynthesis O-methyltransferase (B1LLI3; by sequence model)
- Escherichia coli (strain UTI89 / UPEC): ubiG, Ubiquinone biosynthesis O-methyltransferase (Q1R9I4; by sequence model)
- Escherichia coli O127:H6 (strain E2348/69 / EPEC): ubiG, Ubiquinone biosynthesis O-methyltransferase (B7UFP4; by sequence model)
- Escherichia coli O139:H28 (strain E24377A / ETEC): ubiG, Ubiquinone biosynthesis O-methyltransferase (A7ZP50; by sequence model)
- Escherichia coli O157:H7: ubiG, Ubiquinone biosynthesis O-methyltransferase (Q8XE29; by sequence model)
- Escherichia coli O157:H7 (strain EC4115 / EHEC): ubiG, Ubiquinone biosynthesis O-methyltransferase (B5YX17; by sequence model)
- Escherichia coli O17:K52:H18 (strain UMN026 / ExPEC): ubiG, Ubiquinone biosynthesis O-methyltransferase (B7N5J4; by sequence model)
- Escherichia coli O45:K1 (strain S88 / ExPEC): ubiG, Ubiquinone biosynthesis O-methyltransferase (B7MFZ8; by sequence model)
- Escherichia coli O6:H1 (strain CFT073 / ATCC 700928 / UPEC): ubiG, Ubiquinone biosynthesis O-methyltransferase (Q8FFP0; by sequence model)
- Escherichia coli O6:K15:H31 (strain 536 / UPEC): ubiG, Ubiquinone biosynthesis O-methyltransferase (Q0TFL0; by sequence model)
- Escherichia coli O7:K1 (strain IAI39 / ExPEC): ubiG, Ubiquinone biosynthesis O-methyltransferase (B7NN47; by sequence model)
- Escherichia coli O8 (strain IAI1): ubiG, Ubiquinone biosynthesis O-methyltransferase (B7M5R7; by sequence model)
- Escherichia coli O81 (strain ED1a): ubiG, Ubiquinone biosynthesis O-methyltransferase (B7MXR3; by sequence model)
- Escherichia coli O9:H4 (strain HS): ubiG, Ubiquinone biosynthesis O-methyltransferase (A8A296; by sequence model)
- Escherichia fergusonii (strain ATCC 35469 / DSM 13698 / CCUG 18766 / IAM 14443 / JCM 21226 / LMG 7866 / NBRC 102419 / NCTC 12128 / CDC 0568-73): ubiG, Ubiquinone biosynthesis O-methyltransferase (B7LM95; by sequence model)
- Glaesserella parasuis serovar 5 (strain SH0165) (Haemophilus parasuis): ubiG, Ubiquinone biosynthesis O-methyltransferase (B8F4B1; by sequence model)
- Haemophilus ducreyi (strain 35000HP / ATCC 700724): ubiG, Ubiquinone biosynthesis O-methyltransferase (Q7VKW2; by sequence model)
- Hahella chejuensis (strain KCTC 2396): ubiG, Ubiquinone biosynthesis O-methyltransferase (Q2SE61; by sequence model)
- Histophilus somni (strain 129Pt) (Haemophilus somnus): ubiG, Ubiquinone biosynthesis O-methyltransferase (Q0I3Y4; by sequence model)
- Histophilus somni (strain 2336) (Haemophilus somnus): ubiG, Ubiquinone biosynthesis O-methyltransferase (B0UUV6; by sequence model)
- Hydrogenovibrio crunogenus (strain DSM 25203 / XCL-2) (Thiomicrospira crunogena): ubiG, Ubiquinone biosynthesis O-methyltransferase (Q31GD8; by sequence model)
- Idiomarina loihiensis (strain ATCC BAA-735 / DSM 15497 / L2-TR): ubiG, Ubiquinone biosynthesis O-methyltransferase (Q5QZ53; by sequence model)
- Jannaschia sp. (strain CCS1): ubiG, Ubiquinone biosynthesis O-methyltransferase (Q28VP7; by sequence model)
- Klebsiella pneumoniae subsp. pneumoniae (strain ATCC 700721 / MGH 78578): ubiG, Ubiquinone biosynthesis O-methyltransferase (A6TBT7; by sequence model)
- Klebsiella variicola (strain 342) (Klebsiella pneumoniae): ubiG, Ubiquinone biosynthesis O-methyltransferase (B5XNZ3; by sequence model)
- Leptothrix cholodnii (strain ATCC 51168 / LMG 8142 / SP-6) (Leptothrix discophora (strain SP-6)): ubiG, Ubiquinone biosynthesis O-methyltransferase (B1Y2L3; by sequence model)
- Maricaulis maris (strain MCS10) (Caulobacter maris): ubiG, Ubiquinone biosynthesis O-methyltransferase (Q0AME1; by sequence model)
- Marinobacter nauticus (strain ATCC 700491 / DSM 11845 / VT8) (Marinobacter aquaeolei): ubiG, Ubiquinone biosynthesis O-methyltransferase (A1U3K1; by sequence model)
- Mesorhizobium japonicum (strain LMG 29417 / CECT 9101 / MAFF 303099) (Mesorhizobium loti (strain MAFF 303099)): ubiG, Ubiquinone biosynthesis O-methyltransferase (Q98G87; by sequence model)
- Methylobacterium nodulans (strain LMG 21967 / CNCM I-2342 / ORS 2060): ubiG, Ubiquinone biosynthesis O-methyltransferase (B8IUB0; by sequence model)
- Methylobacterium sp. (strain 4-46): ubiG, Ubiquinone biosynthesis O-methyltransferase (B0UAV0; by sequence model)
- Methylocella silvestris (strain DSM 15510 / CIP 108128 / LMG 27833 / NCIMB 13906 / BL2): ubiG, Ubiquinone biosynthesis O-methyltransferase (B8EI29; by sequence model)
- Methylococcus capsulatus (strain ATCC 33009 / NCIMB 11132 / Bath): ubiG, Ubiquinone biosynthesis O-methyltransferase (Q609G2; by sequence model)
- Neisseria meningitidis serogroup A / serotype 4A (strain DSM 15465 / Z2491): ubiG, Ubiquinone biosynthesis O-methyltransferase (Q9JWE6; by sequence model)
- Neisseria meningitidis serogroup B (strain ATCC BAA-335 / MC58): ubiG, Ubiquinone biosynthesis O-methyltransferase (Q9JXI7; by sequence model)
- Neisseria meningitidis serogroup C (strain 053442): ubiG, Ubiquinone biosynthesis O-methyltransferase (A9M0C4; by sequence model)
- Nitrobacter winogradskyi (strain ATCC 25391 / DSM 10237 / CIP 104748 / NCIMB 11846 / Nb-255): ubiG, Ubiquinone biosynthesis O-methyltransferase (Q3SVP3; by sequence model)
- Nitrosococcus oceani (strain ATCC 19707 / BCRC 17464 / JCM 30415 / NCIMB 11848 / C-107): ubiG, Ubiquinone biosynthesis O-methyltransferase (Q3J8U2; by sequence model)
- Nitrosomonas europaea (strain ATCC 19718 / CIP 103999 / KCTC 2705 / NBRC 14298): ubiG, Ubiquinone biosynthesis O-methyltransferase (Q81ZZ2; by sequence model)
- Nitrosospira multiformis (strain ATCC 25196 / NCIMB 11849 / C 71): ubiG, Ubiquinone biosynthesis O-methyltransferase (Q2Y6Z3; by sequence model)
- Paraburkholderia phymatum (strain DSM 17167 / CIP 108236 / LMG 21445 / STM815) (Burkholderia phymatum): ubiG, Ubiquinone biosynthesis O-methyltransferase (B2JEZ6; by sequence model)
- Paraburkholderia phytofirmans (strain DSM 17436 / LMG 22146 / PsJN) (Burkholderia phytofirmans): ubiG, Ubiquinone biosynthesis O-methyltransferase (B2T641; by sequence model)
- Paraburkholderia xenovorans (strain LB400): ubiG, Ubiquinone biosynthesis O-methyltransferase (Q13VB4; by sequence model)
- Paracidovorax citrulli (strain AAC00-1) (Acidovorax citrulli): ubiG, Ubiquinone biosynthesis O-methyltransferase (A1TSA0; by sequence model)
- Paramagnetospirillum magneticum (strain ATCC 700264 / AMB-1) (Magnetospirillum magneticum): ubiG, Ubiquinone biosynthesis O-methyltransferase (Q2W6W0; by sequence model)
- Parvibaculum lavamentivorans (strain DS-1 / DSM 13023 / NCIMB 13966): ubiG, Ubiquinone biosynthesis O-methyltransferase (A7HTX8; by sequence model)
- Pasteurella multocida (strain Pm70): ubiG, Ubiquinone biosynthesis O-methyltransferase (Q9CMI6; by sequence model)
- Pectobacterium atrosepticum (strain SCRI 1043 / ATCC BAA-672) (Erwinia carotovora subsp. atroseptica): ubiG, Ubiquinone biosynthesis O-methyltransferase (Q6D7X5; by sequence model)
- Pectobacterium carotovorum subsp. carotovorum (strain PC1): ubiG, Ubiquinone biosynthesis O-methyltransferase (C6DBN5; by sequence model)
- Pelagibacter ubique (strain HTCC1062): ubiG, Ubiquinone biosynthesis O-methyltransferase (Q4FNA2; by sequence model)
- Photobacterium profundum (strain SS9): ubiG, Ubiquinone biosynthesis O-methyltransferase (Q6LPD7; by sequence model)
- Photorhabdus laumondii subsp. laumondii (strain DSM 15139 / CIP 105565 / TT01) (Photorhabdus luminescens subsp. laumondii): ubiG, Ubiquinone biosynthesis O-methyltransferase (Q7N2M5; by sequence model)
- Proteus mirabilis (strain HI4320): ubiG, Ubiquinone biosynthesis O-methyltransferase (B4EZ30; by sequence model)
- Pseudoalteromonas translucida (strain TAC 125): ubiG, Ubiquinone biosynthesis O-methyltransferase (Q3ILA5; by sequence model)
- Pseudomonas aeruginosa (strain ATCC 15692 / DSM 22644 / CIP 104116 / JCM 14847 / LMG 12228 / 1C / PRS 101 / PAO1): ubiG, Ubiquinone biosynthesis O-methyltransferase (Q9HZ63; by sequence model)
- Pseudomonas aeruginosa (strain LESB58): ubiG, Ubiquinone biosynthesis O-methyltransferase (B7V9J5; by sequence model)
- Pseudomonas aeruginosa (strain UCBPP-PA14): ubiG, Ubiquinone biosynthesis O-methyltransferase (Q02PX7; by sequence model)
- Pseudomonas entomophila (strain DSM 28517 / CCUG 61470 / CECT 7985 / L48): ubiG, Ubiquinone biosynthesis O-methyltransferase (Q1IDA6; by sequence model)
- Pseudomonas fluorescens (strain ATCC BAA-477 / NRRL B-23932 / Pf-5): ubiG, Ubiquinone biosynthesis O-methyltransferase (Q4K8M4; by sequence model)
- Pseudomonas fluorescens (strain Pf0-1): ubiG, Ubiquinone biosynthesis O-methyltransferase (Q3K8T6; by sequence model)
- Pseudomonas fluorescens (strain SBW25): ubiG, Ubiquinone biosynthesis O-methyltransferase (C3K6J1; by sequence model)
- Pseudomonas paraeruginosa (strain DSM 24068 / PA7) (Pseudomonas aeruginosa (strain PA7)): ubiG, Ubiquinone biosynthesis O-methyltransferase (A6V2Q4; by sequence model)
- Pseudomonas putida (strain ATCC 47054 / DSM 6125 / CFBP 8728 / NCIMB 11950 / KT2440): ubiG, Ubiquinone biosynthesis O-methyltransferase (Q88M10; by sequence model)
- Pseudomonas putida (strain ATCC 700007 / DSM 6899 / JCM 31910 / BCRC 17059 / LMG 24140 / F1): ubiG, Ubiquinone biosynthesis O-methyltransferase (A5W7G3; by sequence model)
- Pseudomonas putida (strain GB-1): ubiG, Ubiquinone biosynthesis O-methyltransferase (B0KTX4; by sequence model)
- Pseudomonas putida (strain W619): ubiG, Ubiquinone biosynthesis O-methyltransferase (B1J5G4; by sequence model)
- Pseudomonas savastanoi pv. phaseolicola (strain 1448A / Race 6) (Pseudomonas syringae pv. phaseolicola (strain 1448A / Race 6)): ubiG, Ubiquinone biosynthesis O-methyltransferase (Q48FM4; by sequence model)
- Pseudomonas syringae pv. syringae (strain B728a): ubiG, Ubiquinone biosynthesis O-methyltransferase (Q4ZQ90; by sequence model)
- Pseudomonas syringae pv. tomato (strain ATCC BAA-871 / DC3000): ubiG, Ubiquinone biosynthesis O-methyltransferase (Q885T9; by sequence model)
- Psychrobacter arcticus (strain DSM 17307 / VKM B-2377 / 273-4): ubiG, Ubiquinone biosynthesis O-methyltransferase (Q4FVG3; by sequence model)
- Psychrobacter cryohalolentis (strain ATCC BAA-1226 / DSM 17306 / VKM B-2378 / K5): ubiG, Ubiquinone biosynthesis O-methyltransferase (Q1QEI9; by sequence model)
- Ralstonia nicotianae (strain ATCC BAA-1114 / GMI1000) (Ralstonia solanacearum): ubiG, Ubiquinone biosynthesis O-methyltransferase (Q8Y0Z5; by sequence model)
- Rhizobium etli (strain ATCC 51251 / DSM 11541 / JCM 21823 / NBRC 15573 / CFN 42): ubiG, Ubiquinone biosynthesis O-methyltransferase (Q2K3S8; by sequence model)
- Rhizobium etli (strain CIAT 652): ubiG, Ubiquinone biosynthesis O-methyltransferase (B3PP83; by sequence model)
- Rhizobium johnstonii (strain DSM 114642 / LMG 32736 / 3841) (Rhizobium leguminosarum bv. viciae): ubiG, Ubiquinone biosynthesis O-methyltransferase (Q1MBA9; by sequence model)
- Rhizobium leguminosarum bv. trifolii (strain WSM2304): ubiG, Ubiquinone biosynthesis O-methyltransferase (B5ZRR7; by sequence model)
- Rhizobium meliloti (strain 1021) (Ensifer meliloti) (Sinorhizobium meliloti): ubiG, Ubiquinone biosynthesis O-methyltransferase (Q92MK1; by sequence model)
- Rhizobium rhizogenes (strain K84 / ATCC BAA-868) (Agrobacterium radiobacter): ubiG, Ubiquinone biosynthesis O-methyltransferase (B9JB78; by sequence model)
- Rhodopseudomonas palustris (strain ATCC BAA-98 / CGA009): ubiG, Ubiquinone biosynthesis O-methyltransferase (Q6NC69; by sequence model)
- Rhodopseudomonas palustris (strain BisA53): ubiG, Ubiquinone biosynthesis O-methyltransferase (Q07VB6; by sequence model)
- Rhodopseudomonas palustris (strain BisB18): ubiG, Ubiquinone biosynthesis O-methyltransferase (Q21BZ6; by sequence model)
- Rhodopseudomonas palustris (strain BisB5): ubiG, Ubiquinone biosynthesis O-methyltransferase (Q13EZ9; by sequence model)
- Rhodopseudomonas palustris (strain HaA2): ubiG, Ubiquinone biosynthesis O-methyltransferase (Q2J419; by sequence model)
- Rhodopseudomonas palustris (strain TIE-1): ubiG, Ubiquinone biosynthesis O-methyltransferase (B3QCF3; by sequence model)
- Rhodospirillum rubrum (strain ATCC 11170 / ATH 1.1.1 / DSM 467 / LMG 4362 / NCIMB 8255 / S1): ubiG, Ubiquinone biosynthesis O-methyltransferase (Q2RWE9; by sequence model)
- Rickettsia akari (strain Hartford): ubiG, Ubiquinone biosynthesis O-methyltransferase (A8GPB1; by sequence model)
- Rickettsia bellii (strain OSU 85-389): ubiG, Ubiquinone biosynthesis O-methyltransferase (A8GX11; by sequence model)
- Rickettsia bellii (strain RML369-C): ubiG, Ubiquinone biosynthesis O-methyltransferase (Q1RJC7; by sequence model)
- Rickettsia canadensis (strain McKiel): ubiG, Ubiquinone biosynthesis O-methyltransferase (A8EY40; by sequence model)
- Rickettsia conorii (strain ATCC VR-613 / Malish 7): ubiG, Ubiquinone biosynthesis O-methyltransferase (Q92H07; by sequence model)
- Rickettsia felis (strain ATCC VR-1525 / URRWXCal2) (Rickettsia azadi): ubiG, Ubiquinone biosynthesis O-methyltransferase (Q4UME7; by sequence model)
- Rickettsia prowazekii (strain Madrid E): ubiG, Ubiquinone biosynthesis O-methyltransferase (Q9ZCT9; by sequence model)
- Rickettsia typhi (strain ATCC VR-144 / Wilmington): ubiG, Ubiquinone biosynthesis O-methyltransferase (Q68WB5; by sequence model)
- Roseobacter denitrificans (strain ATCC 33942 / OCh 114) (Erythrobacter sp. (strain OCh 114)) (Roseobacter denitrificans): ubiG, Ubiquinone biosynthesis O-methyltransferase (Q16D32; by sequence model)
- Ruegeria pomeroyi (strain ATCC 700808 / DSM 15171 / DSS-3) (Silicibacter pomeroyi): ubiG, Ubiquinone biosynthesis O-methyltransferase (Q5LWM6; by sequence model)
- Ruegeria sp. (strain TM1040) (Silicibacter sp.): ubiG, Ubiquinone biosynthesis O-methyltransferase (Q1GCH8; by sequence model)
- Saccharophagus degradans (strain 2-40 / ATCC 43961 / DSM 17024): ubiG, Ubiquinone biosynthesis O-methyltransferase (Q21IR9; by sequence model)
- Salmonella agona (strain SL483): ubiG, Ubiquinone biosynthesis O-methyltransferase (B5EYW1; by sequence model)
- Salmonella arizonae (strain ATCC BAA-731 / CDC346-86 / RSK2980): ubiG, Ubiquinone biosynthesis O-methyltransferase (A9MJY3; by sequence model)
- Salmonella choleraesuis (strain SC-B67): ubiG, Ubiquinone biosynthesis O-methyltransferase (Q57M77; by sequence model)
- Salmonella dublin (strain CT_02021853): ubiG, Ubiquinone biosynthesis O-methyltransferase (B5FNR7; by sequence model)
- Salmonella enteritidis PT4 (strain P125109): ubiG, Ubiquinone biosynthesis O-methyltransferase (B5R249; by sequence model)
- Salmonella gallinarum (strain 287/91 / NCTC 13346): ubiG, Ubiquinone biosynthesis O-methyltransferase (B5RCA1; by sequence model)
- Salmonella heidelberg (strain SL476): ubiG, Ubiquinone biosynthesis O-methyltransferase (B4TBE3; by sequence model)
- Salmonella newport (strain SL254): ubiG, Ubiquinone biosynthesis O-methyltransferase (B4SYU8; by sequence model)
- Salmonella paratyphi A (strain AKU_12601): ubiG, Ubiquinone biosynthesis O-methyltransferase (B5BCS0; by sequence model)
- Salmonella paratyphi A (strain ATCC 9150 / SARB42): ubiG, Ubiquinone biosynthesis O-methyltransferase (Q5PCY1; by sequence model)
- Salmonella paratyphi C (strain RKS4594): ubiG, Ubiquinone biosynthesis O-methyltransferase (C0Q093; by sequence model)
- Salmonella schwarzengrund (strain CVM19633): ubiG, Ubiquinone biosynthesis O-methyltransferase (B4TPG0; by sequence model)
- Salmonella typhi: ubiG, Ubiquinone biosynthesis O-methyltransferase (Q8Z560; by sequence model)
- Salmonella typhimurium (strain LT2 / SGSC1412 / ATCC 700720): ubiG, Ubiquinone biosynthesis O-methyltransferase (P37431; by sequence model)
- Serratia proteamaculans (strain 568): ubiG, Ubiquinone biosynthesis O-methyltransferase (A8GGX8; by sequence model)
- Shewanella amazonensis (strain ATCC BAA-1098 / SB2B): ubiG, Ubiquinone biosynthesis O-methyltransferase (A1S6C9; by sequence model)
- Shewanella baltica (strain OS155 / ATCC BAA-1091): ubiG, Ubiquinone biosynthesis O-methyltransferase (A3D499; by sequence model)
- Shewanella baltica (strain OS185): ubiG, Ubiquinone biosynthesis O-methyltransferase (A6WNN7; by sequence model)
- Shewanella baltica (strain OS195): ubiG, Ubiquinone biosynthesis O-methyltransferase (A9L2Y4; by sequence model)
- Shewanella baltica (strain OS223): ubiG, Ubiquinone biosynthesis O-methyltransferase (B8EA88; by sequence model)
- Shewanella halifaxensis (strain HAW-EB4): ubiG, Ubiquinone biosynthesis O-methyltransferase (B0TT38; by sequence model)
- Shewanella oneidensis (strain ATCC 700550 / JCM 31522 / CIP 106686 / LMG 19005 / NCIMB 14063 / MR-1): ubiG, Ubiquinone biosynthesis O-methyltransferase (Q8EEG9; by sequence model)
- Shewanella pealeana (strain ATCC 700345 / ANG-SQ1): ubiG, Ubiquinone biosynthesis O-methyltransferase (A8H499; by sequence model)
- Shewanella putrefaciens (strain CN-32 / ATCC BAA-453): ubiG, Ubiquinone biosynthesis O-methyltransferase (A4Y759; by sequence model)
- Shewanella sp. (strain ANA-3): ubiG, Ubiquinone biosynthesis O-methyltransferase (A0KWN3; by sequence model)
- Shewanella sp. (strain MR-4): ubiG, Ubiquinone biosynthesis O-methyltransferase (Q0HIX5; by sequence model)
- Shewanella sp. (strain MR-7): ubiG, Ubiquinone biosynthesis O-methyltransferase (Q0HV07; by sequence model)
- Shewanella sp. (strain W3-18-1): ubiG, Ubiquinone biosynthesis O-methyltransferase (A1RJD1; by sequence model)
- Shigella boydii serotype 18 (strain CDC 3083-94 / BS512): ubiG, Ubiquinone biosynthesis O-methyltransferase (B2TW20; by sequence model)
- Shigella boydii serotype 4 (strain Sb227): ubiG, Ubiquinone biosynthesis O-methyltransferase (Q31Z65; by sequence model)
- Shigella dysenteriae serotype 1 (strain Sd197): ubiG, Ubiquinone biosynthesis O-methyltransferase (Q32DV8; by sequence model)
- Shigella flexneri: ubiG, Ubiquinone biosynthesis O-methyltransferase (Q820C5; by sequence model)
- Shigella flexneri serotype 5b (strain 8401): ubiG, Ubiquinone biosynthesis O-methyltransferase (Q0T2P9; by sequence model)
- Shigella sonnei (strain Ss046): ubiG, Ubiquinone biosynthesis O-methyltransferase (Q3YZX6; by sequence model)
- Sinorhizobium fredii (strain NBRC 101917 / NGR234): ubiG, Ubiquinone biosynthesis O-methyltransferase (C3MHQ9; by sequence model)
- Sinorhizobium medicae (strain WSM419) (Ensifer medicae): ubiG, Ubiquinone biosynthesis O-methyltransferase (A6UCF6; by sequence model)
- Sodalis glossinidius (strain morsitans): ubiG, Ubiquinone biosynthesis O-methyltransferase (Q2NSL7; by sequence model)
- Stutzerimonas stutzeri (strain A1501) (Pseudomonas stutzeri): ubiG, Ubiquinone biosynthesis O-methyltransferase (A4VLX7; by sequence model)
- Thiobacillus denitrificans (strain ATCC 25259 / T1): ubiG, Ubiquinone biosynthesis O-methyltransferase (Q3SK91; by sequence model)
- Vibrio atlanticus (strain LGP32) (Vibrio splendidus (strain Mel32)): ubiG, Ubiquinone biosynthesis O-methyltransferase (B7VGS0; by sequence model)
- Vibrio campbellii (strain ATCC BAA-1116): ubiG, Ubiquinone biosynthesis O-methyltransferase (A7MU79; by sequence model)
- Vibrio cholerae serotype O1 (strain ATCC 39315 / El Tor Inaba N16961): ubiG, Ubiquinone biosynthesis O-methyltransferase (Q9KSJ9; by sequence model)
- Vibrio cholerae serotype O1 (strain ATCC 39541 / Classical Ogawa 395 / O395): ubiG, Ubiquinone biosynthesis O-methyltransferase (A5F1U0; by sequence model)
- Vibrio cholerae serotype O1 (strain M66-2): ubiG, Ubiquinone biosynthesis O-methyltransferase (C3LLV3; by sequence model)
- Vibrio parahaemolyticus serotype O3:K6 (strain RIMD 2210633): ubiG, Ubiquinone biosynthesis O-methyltransferase (Q87ND5; by sequence model)
- Vibrio vulnificus (strain CMCP6): ubiG, Ubiquinone biosynthesis O-methyltransferase (Q8D8E0; by sequence model)
- Vibrio vulnificus (strain YJ016): ubiG, Ubiquinone biosynthesis O-methyltransferase (Q7MM27; by sequence model)
- Xanthomonas campestris pv. campestris (strain 8004): ubiG, Ubiquinone biosynthesis O-methyltransferase (Q4UVL4; by sequence model)
- Xanthomonas campestris pv. campestris (strain ATCC 33913 / DSM 3586 / NCPPB 528 / LMG 568 / P 25): ubiG, Ubiquinone biosynthesis O-methyltransferase (Q8P8H2; by sequence model)
- Xanthomonas campestris pv. campestris (strain B100): ubiG, Ubiquinone biosynthesis O-methyltransferase (B0RS27; by sequence model)
- Xanthomonas citri pv. citri (strain 306): ubiG, Ubiquinone biosynthesis O-methyltransferase (Q8PK00; by sequence model)
- Xanthomonas euvesicatoria pv. vesicatoria (strain 85-10) (Xanthomonas campestris pv. vesicatoria): ubiG, Ubiquinone biosynthesis O-methyltransferase (Q3BSF8; by sequence model)
- Xanthomonas oryzae pv. oryzae (strain KACC10331 / KXO85): ubiG, Ubiquinone biosynthesis O-methyltransferase (Q5GZB5; by sequence model)
- Xanthomonas oryzae pv. oryzae (strain MAFF 311018): ubiG, Ubiquinone biosynthesis O-methyltransferase (Q2P2C4; by sequence model)
- Xanthomonas oryzae pv. oryzae (strain PXO99A): ubiG, Ubiquinone biosynthesis O-methyltransferase (B2SHS9; by sequence model)
- Xylella fastidiosa (strain 9a5c): ubiG, Ubiquinone biosynthesis O-methyltransferase (Q9PAM5; by sequence model)
- Xylella fastidiosa (strain M12): ubiG, Ubiquinone biosynthesis O-methyltransferase (B0U3W1; by sequence model)
- Xylella fastidiosa (strain M23): ubiG, Ubiquinone biosynthesis O-methyltransferase (B2I705; by sequence model)
- Xylella fastidiosa (strain Temecula1 / ATCC 700964): ubiG, Ubiquinone biosynthesis O-methyltransferase (Q87BG5; by sequence model)
- Yersinia enterocolitica serotype O:8 / biotype 1B (strain NCTC 13174 / 8081): ubiG, Ubiquinone biosynthesis O-methyltransferase (A1JLA0; by sequence model)
- Yersinia pestis: ubiG, Ubiquinone biosynthesis O-methyltransferase (Q8ZGR6; by sequence model)
- Yersinia pestis (strain Pestoides F): ubiG, Ubiquinone biosynthesis O-methyltransferase (A4TNI8; by sequence model)
- Yersinia pestis bv. Antiqua (strain Angola): ubiG, Ubiquinone biosynthesis O-methyltransferase (A9R284; by sequence model)
- Yersinia pestis bv. Antiqua (strain Antiqua): ubiG, Ubiquinone biosynthesis O-methyltransferase (Q1C9H5; by sequence model)
- Yersinia pestis bv. Antiqua (strain Nepal516): ubiG, Ubiquinone biosynthesis O-methyltransferase (Q1CFZ1; by sequence model)
- Yersinia pseudotuberculosis serotype I (strain IP32953): ubiG, Ubiquinone biosynthesis O-methyltransferase (Q66CZ4; by sequence model)
- Yersinia pseudotuberculosis serotype IB (strain PB1/+): ubiG, Ubiquinone biosynthesis O-methyltransferase (B2K9A4; by sequence model)
- Yersinia pseudotuberculosis serotype O:1b (strain IP 31758): ubiG, Ubiquinone biosynthesis O-methyltransferase (A7FKF4; by sequence model)
- Yersinia pseudotuberculosis serotype O:3 (strain YPIII): ubiG, Ubiquinone biosynthesis O-methyltransferase (B1JS96; by sequence model)

Literature: PMID:8703953, PMID:10419476
